Ortholog: HTH-type transcriptional regulator / antitoxin PezA
KEGG ortholog K18830
Symbol: pezA

Functional classification
- KEGG Orthology (KO) > Brite Hierarchies > Protein families: genetic information processing > Transcription factors
- KEGG Orthology (KO) > Brite Hierarchies > Protein families: signaling and cellular processes > Prokaryotic defense system
- Transcription factors > Prokaryotic type > Helix-turn-helix > Other families
- Prokaryotic defense system > Toxin-antitoxin system (TA system) > Type II TA system > PezT-PezA

Cross-references
- COG: COG1396

References
- Khoo SK et al. Molecular and structural characterization of the PezAT chromosomal toxin-antitoxin system of the human pathogen Streptococcus pneumoniae. J Biol Chem 282:19606-18 (2007) PMID:17488720
